Neuronal raga-1 modulates lifespan through cell-nonautonomous neuronal signals
Metabolic Communication and Healthy Aging: Where Do We Focus Our Energy?. Hannah J. Smith, et al. Dev Cell. ;54(2):196-211. PMC8168458, F3

Loss of RAGA-1 in C. elegans extends lifespan but decreases growth. raga-1 deletion in these animals specifically requires fused intestinal mitochondria to promote longevity. This lifespan extension of raga-1 null animals is suppressed by neuron-specific rescue of raga-1, which drives mitochondrial fission in peripheral tissues non-cell autonomously through neuronal signals to modulate lifespan. These animals with neuronal raga-1 rescue show lifespan similar to wild-type (WT) animals but continue to exhibit decreased growth showing that TORC1 pathway can be modulated in specific tissues to uncouple longevity and growth ().
